# Base excision repair - Homo sapiens (human)
KEGG pathway hsa03410
Organism: Homo sapiens (human) (Eukaryotes > Animals > Mammals > Primates)
Class: Genetic Information Processing > Replication and repair

Base excision repair (BER) is the predominant DNA damage repair pathway for the processing of small base lesions, derived from oxidation and alkylation damages. BER is normally defined as DNA repair initiated by lesion-specific DNA glycosylases and completed by either of the two sub-pathways: short-patch BER where only one nucleotide is replaced and long-patch BER where 2-13 nucleotides are replaced. Each sub-pathway of BER relies on the formation of protein complexes that assemble at the site of the DNA lesion and facilitate repair in a coordinated fashion. This process of complex formation appears to provide an increase in specificity and efficiency to the BER pathway, thereby facilitating the maintenance of genome integrity by preventing the accumulation of highly toxic repair intermediates.

Genes:
PARP2 (10038): poly(ADP-ribose) polymerase 2 [K10798, K28005; EC 2.4.2.-, 2.4.2.30]
PARP3 (10039): poly(ADP-ribose) polymerase family member 3 [K10798; EC 2.4.2.-]
POLD3 (10714): DNA polymerase delta 3, accessory subunit [K03504]
POLG2 (11232): DNA polymerase gamma 2, accessory subunit [K02333]
PNKP (11284): polynucleotide kinase 3'-phosphatase [K08073; EC 3.1.3.32, 2.7.1.78]
PARP1 (142): poly(ADP-ribose) polymerase 1 [K10798, K24070; EC 2.4.2.-, 2.4.2.30]
PARP4 (143): poly(ADP-ribose) polymerase family member 4 [K10798; EC 2.4.2.-]
FEN1 (2237): flap structure-specific endonuclease 1 [K04799; EC 3.1.-.-]
SMUG1 (23583): single-strand-selective monofunctional uracil-DNA glycosylase 1 [K10800; EC 3.2.2.-]
NEIL2 (252969): nei like DNA glycosylase 2 [K10568; EC 3.2.2.-, 4.2.99.18]
POLL (27343): DNA polymerase lambda [K03512; EC 2.7.7.7, 4.2.99.-]
HMGB1 (3146): high mobility group box 1 [K10802]
APEX1 (328): apurinic/apyrimidinic endodeoxyribonuclease 1 [K10771; EC 3.1.11.2]
LIG1 (3978): DNA ligase 1 [K10747; EC 6.5.1.1, 6.5.1.6, 6.5.1.7]
LIG3 (3980): DNA ligase 3 [K10776; EC 6.5.1.1]
MPG (4350): N-methylpurine DNA glycosylase [K03652; EC 3.2.2.21]
MUTYH (4595): mutY DNA glycosylase [K03575; EC 3.2.2.31]
NTHL1 (4913): nth like DNA glycosylase 1 [K10773; EC 3.2.2.-, 4.2.99.18]
OGG1 (4968): 8-oxoguanine DNA glycosylase [K03660; EC 3.2.2.-, 4.2.99.18]
PCNA (5111): proliferating cell nuclear antigen [K04802]
POLE3 (54107): DNA polymerase epsilon 3, accessory subunit [K02326; EC 2.7.7.7]
POLB (5423): DNA polymerase beta [K02330; EC 2.7.7.7, 4.2.99.-]
POLD1 (5424): DNA polymerase delta 1, catalytic subunit [K02327; EC 2.7.7.7]
POLD2 (5425): DNA polymerase delta 2, accessory subunit [K02328]
POLE (5426): DNA polymerase epsilon, catalytic subunit [K02324; EC 2.7.7.7]
POLE2 (5427): DNA polymerase epsilon 2, accessory subunit [K02325; EC 2.7.7.7]
POLG (5428): DNA polymerase gamma, catalytic subunit [K02332; EC 2.7.7.7]
APTX (54840): aprataxin [K10863; EC 3.6.1.70, 3.6.1.71, 3.6.1.72]
ADPRS (54936): ADP-ribosylserine hydrolase [K11687; EC 3.2.1.143]
NEIL3 (55247): nei like DNA glycosylase 3 [K10569; EC 3.2.2.-, 4.2.99.18]
TDP1 (55775): tyrosyl-DNA phosphodiesterase 1 [K10862; EC 3.1.4.-]
POLE4 (56655): DNA polymerase epsilon 4, accessory subunit [K03506; EC 2.7.7.7]
POLD4 (57804): DNA polymerase delta 4, accessory subunit [K03505]
RFC1 (5981): replication factor C subunit 1 [K10754]
RFC2 (5982): replication factor C subunit 2 [K10755]
RFC3 (5983): replication factor C subunit 3 [K10756]
RFC4 (5984): replication factor C subunit 4 [K10755]
RFC5 (5985): replication factor C subunit 5 [K10756]
TDG (6996): thymine DNA glycosylase [K03649, K20813; EC 3.2.2.28, 3.2.2.29]
UNG (7374): uracil DNA glycosylase [K03648; EC 3.2.2.27]
XRCC1 (7515): X-ray repair cross complementing 1 [K10803]
NEIL1 (79661): nei like DNA glycosylase 1 [K10567; EC 3.2.2.-, 4.2.99.18]
PARG (8505): poly(ADP-ribose) glycohydrolase [K07759; EC 3.2.1.143]
MBD4 (8930): methyl-CpG binding domain 4, DNA glycosylase [K10801; EC 3.2.2.-]

Network elements:
Base excision and strand cleavage by monofunctional glycosylase (N01433): glycosylase -> APEX == POLB
Base excision and strand cleavage by bifunctional glycosylase (N01434): glycosylase -> APEX == POLB+XRCC1 == PARP,PARG,ADPRS
Base excision and strand cleavage by NEIL glycosylase (N01435): glycosylase -> TDP1+PNKP == POLB+XRCC1 == PARP
Long patch BER (N01436): POLB == (POLD,POLE) == PCNA == RFC -> PCNA+FEN1 -> PCNA+LIG1
Short patch BER (N01437): POLB == XRCC1 == APTX -> XRCC1+LIG3
Mitochondrial BER (N01438): POLG -> LIG3

Drugs:
Olaparib (JAN/USAN/INN); Rucaparib (USAN/INN); Rucaparib phosphate (USAN); Talazoparib (USAN/INN); Talazoparib tosylate (USAN); Rucaparib camsylate (USAN); Pamiparib (USAN/INN); Niraparib tosylate (USAN); Saruparib (USAN/INN); Senaparib (INN); Itareparib (USAN/INN); Palacaparib (USAN/INN)

References:
Krwawicz J et al. Bacterial DNA repair genes and their eukaryotic homologues: 1. Mutations in genes involved in base excision repair (BER) and DNA-end processors and their implication in mutagenesis and human disease. Acta Biochim Pol 54:413-34 (2007)
Almeida KH and Sobol RW. A unified view of base excision repair: lesion-dependent protein complexes regulated by post-translational modification. DNA Repair (Amst) 6:695-711 (2007) doi:10.1016/j.dnarep.2007.01.009
Moen MN et al. Uracil-DNA glycosylase of Thermoplasma acidophilum directs long-patch base excision repair, which is promoted by deoxynucleoside triphosphates and ATP/ADP, into short-patch repair. J Bacteriol 193:4495-508 (2011) doi:10.1128/JB.00233-11
Ikeda S and Seki S. [Base excision repair: DNA glycosylase and AP endonuclease] Tanpakushitsu Kakusan Koso 46:916-23 (2001)
